APOBEC3D
Organism: Homo sapiens
Identifier: Q96AK3
Protein name: DNA dC->dU-editing enzyme APOBEC-3D

Regulation collected from pathway and interaction resources:
- Transcription factors without a cited paper, each regulates transcription of APOBEC3D: IRF3 [ARACNe-GTEx, HOCOMOCO, KEGG, DoRothEA confidence B]

Intercellular roles and location: intracellular